testin-2
KEGG ortholog K24271
Symbol: Testin

Functional classification
* KEGG Orthology (KO) > Brite Hierarchies > Protein families: metabolism > Peptidases and inhibitors
* Peptidases and inhibitors > Cysteine peptidases > Family C1: papain family

Genes in model organisms
* Mus musculus (house mouse): 4930486L24Rik
* Rattus norvegicus (rat): Testin

References
* Grima J et al. Rat testin is a newly identified component of the junctional complexes in various tissues whose mRNA is predominantly expressed in the testis and ovary. Biol Reprod 52:340-55 (1995) PMID:7711203
